Category: SLC34 family of sodium phosphate co-transporters
Organism: Homo sapiens
Source: scConnect, family

Members (3):
1. SLC34A1, SLC34A2, SLC34A3